Increase, Mitochondrial dysfunction leads to Weakened, Colony
Key event relationship 1154, AOP-Wiki
Upstream event: Increase, Mitochondrial dysfunction
Downstream event: Weakened, Colony

Part of:
- Nicotinic acetylcholine receptor activation contributes to mitochondrial dysfunction and leads to colony loss/failure (AOP 178)